Sphingosine 1-phosphate lyase
Class: enzyme

Members:
1. sphingosine-1-phosphate lyase 1: SGPL1 (sphingosine-1-phosphate lyase 1)